Schematic summary of findings
Leucine alters hepatic glucose/lipid homeostasis via the myostatin-AMP-activated protein kinase pathway - potential implications for nonalcoholic fatty liver disease. Aida Zarfeshani, et al. Clin Epigenetics. 2014;6(1):27. PMC4391119, F6

Schematic summary of findings. Leucine supplementation promotes hepatic cell glucose uptake by upregulating solute carrier family member2 (SLC2A2) expression via myostatin (MSTN). MSTN activity leads to the activation of AMP- activated protein kinase (AMPK) and inhibition of glycogen synthesis. Furthermore, activation of MSTN leads to overexpression of genes involved in glucose uptake, which is further responsible for triglyceride synthesis. Moreover, leucine supplementation alters the expression of several small RNA species including miR-143, miR-335 and miR-92b*, which target main gene regulators of these effects.

Possible Homo sapiens genes, matched automatically to the figure's text: FOXA2, MSTN, FOXO1
